Pathway figure: Exchange of Fe between apoplasmic and symplasmic compartments in Arabidopsis
Paper: Iron in seeds – loading pathways and subcellular localization. Louis Grillet, et al. Front Plant Sci. 2013;4:535. PMC3877777, F1

Caption: Exchange of Fe between apoplasmic and symplasmic compartments in Arabidopsis. Root Fe is translocated to shoots through the xylem as FeIII-citrate complexes by bulk flow. FeIII can be reduced by light, extracellular AsA, and PM-bound ferric reductases of the FRO family. AtFRO6 and AtIRT3 are likely candidates to mediate Fe reduction and uptake in Arabidopsis shoots in both sink and source cells. In the cytoplasm, highly reactive FeII is complexed by NA. In the apoplasm, FeII is oxidized to FeIII and chelated by citrate. The formation of Fe-NA complexes in the apoplasm may occur to some extent. Apoplasmic Fe-NA can be taken up by PM-localized YSL transporters. In the cytoplasm, the prevalent Fe form is Fe-NA, which can readily circulate through the symplasmic path. Fe-NA moves from cell-to-cell through plasmodesmata passively by bulk flow. In the phloem, Fe is presumably mainly present as Fe-NA. In sink organs, Fe-NA can exit the phloem via plasmodesmata, or diffuse out of sieve elements into the apoplasm. In the latter scenario, Fe is retrieved by YSLs or by AtOPT3. Iron derived both from the apoplasm and from the symplasmic pathway constitutes the intracellular Fe pool. Plants possess yet unknown sensing and signaling mechanisms to regulate the size of this pool. AtOPT3 has been also suggested to transport signaling molecules that could circulate from the shoot to the root through the phloem, thereby negatively regulating root Fe uptake. AsA, ascorbic acid; Cit, citrate; FRO, Ferric Reductase Oxidase; IRT, Iron-Regulated Transporter; NA, nicotianamine; OPT, OligoPeptide Transporter; YSL, Yellow Stripe-Like; PM, plasma membrane.
